Pathway figure: Proposed mechanism of how tumor expressed CD200 controls tumor evasion of T cell therapy
Paper: CD200-CD200R pathway in the regulation of tumor immune microenvironment and immunotherapy. Jin-Qing Liu, et al. Adv Exp Med Biol. ;1223:155-165. PMC7339106, Fig.5
Possible Homo sapiens genes, matched automatically to the figure's text: CD200, CD200R1, TAM

Caption: Adoptively transferred tumor-specific T cells can destroy both CD200+ and CD200- cancer cells while they fail to eliminate cancer cells that mutate tumor antigen. However, in the presence of tumor CD200 (lower panel), mutated cancer cells cannot grow back to tumor due to lack of help from myeloid cells, leading to tumor rejection. In the absence of tumor CD200 (upper panel), expanded myeloid cells can help mutated tumor cells regrow into a tumor, leading to tumor recurrence.
